# HTR2A
Type: protein
Organism: Homo sapiens
Identifier: P28223
Protein name: 5-hydroxytryptamine receptor 2A

Targets:
1. HTR2A up-regulates the activity of GNA11 by binding. PMID 35302493
2. HTR2A up-regulates the activity of GNA14 by binding. PMID 31160049, PMID 35302493
3. HTR2A up-regulates the activity of GNA15 by binding. PMID 37742189, PMID 35302493
4. HTR2A up-regulates the activity of GNAI1 by binding. PMID 35302493, PMID 31160049
5. HTR2A up-regulates the activity of GNAI3 by binding. PMID 31160049
6. HTR2A up-regulates the activity of GNAO1 by binding. PMID 37742189, PMID 35302493
7. HTR2A up-regulates the activity of GNAQ by binding. PMID 31160049, PMID 35302493, PMID 37742189
8. HTR2A up-regulates the activity of GNAZ by binding. PMID 31160049, PMID 35302493